MNXR197024: reaction in the MetaNetX namespace

Reaction: 2-Hydroxy-6-oxo-hept-2,4-dienoate (MNXM1363902) + CO2 (MNXM13) = 2-hydroxy-3-carboxy-6-oxo-hepta-2,4-dienoate (MNXM1368571) + H(+) (MNXM1)
Mass and charge balanced.
Compounds:
- 2-Hydroxy-6-oxo-hept-2,4-dienoate (MNXM1363902; seedM:cpd03715), C7H7O4, charge -1, SMILES CC(=O)CC=CC(=O)C(=O)[O-]
- CO2 (MNXM13; chebi:16526), CO2, charge 0, SMILES O=C=O
- 2-hydroxy-3-carboxy-6-oxo-hepta-2,4-dienoate (MNXM1368571; seedM:cpd32913), C8H6O6, charge -2, SMILES CC(=O)CC=C(C(=O)[O-])C(=O)C(=O)[O-]
- H(+) (MNXM1; mnx:PROTON), H, charge 1, SMILES [H+]

The same reaction in each source database:
- ModelSEED rxn48316: H+ + 2-hydroxy-3-carboxy-6-oxo-hepta-2,4-dienoate = CO2 + 2-hydroxy-6-oxohepta-2,4-dienoate
